Curated chemical-gene interactions, Comparative Toxicogenomics Database
Organism: Cavia porcellus

The compound results in decreased expression of protein:
- EPX (PMID 8535097)

Compound: Beclomethasone (MeSH D001507)
